BioModels BIOMD0000000706: Smith2010 - Response of FOXO Transcription Factors to Post-Translational Modifications (with acetylation pathway) (part 2 of 3)

Organism: Eukaryota
Publication: PMID 20567500, doi:doi:10.1371/journal.pone.0011092
Annotated as: GO:0043687

56. phosphorylation of nucleus_Foxo1_unphosphorylated_acetylated_polyubiquitinated by SGK: nucleus_Foxo1_unphosphorylated_acetylated_polyubiquitinated [nucleus] => nucleus_Foxo1_phosphorylated_acetylated_polyubiquitinated [nucleus]
   modifier: SGK [cytoplasm] (raises the rate)
   rate = Function_for_conversion_of_nucleus_Foxo1_Pa0_Ac1_pUb1_to_nucleus_Foxo1_Pa1_Ac1_pUb1_by_SGK(SGK, cytoplasm, kkin, nucleus, nucleus_Foxo1_Pa0_Ac1_pUb1)
   with kkin = 5e-05
   GO:0016310
57. phosphorylation of dnabound_Foxo1_unphosphorylated_acetylated_polyubiquitinated by SGK: dnabound_Foxo1_unphosphorylated_acetylated_polyubiquitinated [dnabound] => dnabound_Foxo1_phosphorylated_acetylated_polyubiquitinated [dnabound]
   modifier: SGK [cytoplasm] (raises the rate)
   rate = Function_for_conversion_of_dnabound_Foxo1_Pa0_Ac1_pUb1_to_dnabound_Foxo1_Pa1_Ac1_pUb1_by_SGK(SGK, cytoplasm, dnabound, dnabound_Foxo1_Pa0_Ac1_pUb1, kkin)
   with kkin = 5e-05
   GO:0016310
58. dephosphorylation of cytoplasm_Foxo1_phosphorylated_unacetylated_notpolyubiquitinated by PP2A: cytoplasm_Foxo1_phosphorylated_unacetylated_notpolyubiquitinated [cytoplasm] => cytoplasm_Foxo1_unphosphorylated_unacetylated_notpolyubiquitinated [cytoplasm]
   modifier: PP2A [cytoplasm] (raises the rate)
   rate = cytoplasm * Function_for_conversion_of_cytoplasm_Foxo1_Pa1_Ac0_pUb0_to_cytoplasm_Foxo1_Pa0_Ac0_pUb0_by_PP2A(PP2A, cytoplasm, cytoplasm_Foxo1_Pa1_Ac0_pUb0, kdephos)
   with kdephos = 5e-05
   GO:0016311
59. dephosphorylation of nucleus_Foxo1_phosphorylated_unacetylated_notpolyubiquitinated by PP2A: nucleus_Foxo1_phosphorylated_unacetylated_notpolyubiquitinated [nucleus] => nucleus_Foxo1_unphosphorylated_unacetylated_notpolyubiquitinated [nucleus]
   modifier: PP2A [cytoplasm] (raises the rate)
   rate = Function_for_conversion_of_nucleus_Foxo1_Pa1_Ac0_pUb0_to_nucleus_Foxo1_Pa0_Ac0_pUb0_by_PP2A(PP2A, cytoplasm, kdephos, nucleus, nucleus_Foxo1_Pa1_Ac0_pUb0)
   with kdephos = 5e-05
   GO:0016311
60. dephosphorylation of dnabound_Foxo1_phosphorylated_unacetylated_notpolyubiquitinated by PP2A: dnabound_Foxo1_phosphorylated_unacetylated_notpolyubiquitinated [dnabound] => dnabound_Foxo1_unphosphorylated_unacetylated_notpolyubiquitinated [dnabound]
   modifier: PP2A [cytoplasm] (raises the rate)
   rate = Function_for_conversion_of_dnabound_Foxo1_Pa1_Ac0_pUb0_to_dnabound_Foxo1_Pa0_Ac0_pUb0_by_PP2A(PP2A, cytoplasm, dnabound, dnabound_Foxo1_Pa1_Ac0_pUb0, kdephos)
   with kdephos = 5e-05
   GO:0016311
61. dephosphorylation of cytoplasm_Foxo1_phosphorylated_unacetylated_polyubiquitinated by PP2A: cytoplasm_Foxo1_phosphorylated_unacetylated_polyubiquitinated [cytoplasm] => cytoplasm_Foxo1_unphosphorylated_unacetylated_polyubiquitinated [cytoplasm]
   modifier: PP2A [cytoplasm] (raises the rate)
   rate = cytoplasm * Function_for_conversion_of_cytoplasm_Foxo1_Pa1_Ac0_pUb1_to_cytoplasm_Foxo1_Pa0_Ac0_pUb1_by_PP2A(PP2A, cytoplasm, cytoplasm_Foxo1_Pa1_Ac0_pUb1, kdephos)
   with kdephos = 5e-05
   GO:0016311
62. dephosphorylation of nucleus_Foxo1_phosphorylated_unacetylated_polyubiquitinated by PP2A: nucleus_Foxo1_phosphorylated_unacetylated_polyubiquitinated [nucleus] => nucleus_Foxo1_unphosphorylated_unacetylated_polyubiquitinated [nucleus]
   modifier: PP2A [cytoplasm] (raises the rate)
   rate = Function_for_conversion_of_nucleus_Foxo1_Pa1_Ac0_pUb1_to_nucleus_Foxo1_Pa0_Ac0_pUb1_by_PP2A(PP2A, cytoplasm, kdephos, nucleus, nucleus_Foxo1_Pa1_Ac0_pUb1)
   with kdephos = 5e-05
   GO:0016311
63. dephosphorylation of dnabound_Foxo1_phosphorylated_unacetylated_polyubiquitinated by PP2A: dnabound_Foxo1_phosphorylated_unacetylated_polyubiquitinated [dnabound] => dnabound_Foxo1_unphosphorylated_unacetylated_polyubiquitinated [dnabound]
   modifier: PP2A [cytoplasm] (raises the rate)
   rate = Function_for_conversion_of_dnabound_Foxo1_Pa1_Ac0_pUb1_to_dnabound_Foxo1_Pa0_Ac0_pUb1_by_PP2A(PP2A, cytoplasm, dnabound, dnabound_Foxo1_Pa1_Ac0_pUb1, kdephos)
   with kdephos = 5e-05
   GO:0016311
64. dephosphorylation of cytoplasm_Foxo1_phosphorylated_acetylated_notpolyubiquitinated by PP2A: cytoplasm_Foxo1_phosphorylated_acetylated_notpolyubiquitinated [cytoplasm] => cytoplasm_Foxo1_unphosphorylated_acetylated_notpolyubiquitinated [cytoplasm]
   modifier: PP2A [cytoplasm] (raises the rate)
   rate = cytoplasm * Function_for_conversion_of_cytoplasm_Foxo1_Pa1_Ac1_pUb0_to_cytoplasm_Foxo1_Pa0_Ac1_pUb0_by_PP2A(PP2A, cytoplasm, cytoplasm_Foxo1_Pa1_Ac1_pUb0, kdephos)
   with kdephos = 5e-05
   GO:0016311
65. dephosphorylation of nucleus_Foxo1_phosphorylated_acetylated_notpolyubiquitinated by PP2A: nucleus_Foxo1_phosphorylated_acetylated_notpolyubiquitinated [nucleus] => nucleus_Foxo1_unphosphorylated_acetylated_notpolyubiquitinated [nucleus]
   modifier: PP2A [cytoplasm] (raises the rate)
   rate = Function_for_conversion_of_nucleus_Foxo1_Pa1_Ac1_pUb0_to_nucleus_Foxo1_Pa0_Ac1_pUb0_by_PP2A(PP2A, cytoplasm, kdephos, nucleus, nucleus_Foxo1_Pa1_Ac1_pUb0)
   with kdephos = 5e-05
   GO:0016311
66. dephosphorylation of dnabound_Foxo1_phosphorylated_acetylated_notpolyubiquitinated by PP2A: dnabound_Foxo1_phosphorylated_acetylated_notpolyubiquitinated [dnabound] => dnabound_Foxo1_unphosphorylated_acetylated_notpolyubiquitinated [dnabound]
   modifier: PP2A [cytoplasm] (raises the rate)
   rate = Function_for_conversion_of_dnabound_Foxo1_Pa1_Ac1_pUb0_to_dnabound_Foxo1_Pa0_Ac1_pUb0_by_PP2A(PP2A, cytoplasm, dnabound, dnabound_Foxo1_Pa1_Ac1_pUb0, kdephos)
   with kdephos = 5e-05
   GO:0016311
67. dephosphorylation of cytoplasm_Foxo1_phosphorylated_acetylated_polyubiquitinated by PP2A: cytoplasm_Foxo1_phosphorylated_acetylated_polyubiquitinated [cytoplasm] => cytoplasm_Foxo1_unphosphorylated_acetylated_polyubiquitinated [cytoplasm]
   modifier: PP2A [cytoplasm] (raises the rate)
   rate = cytoplasm * Function_for_conversion_of_cytoplasm_Foxo1_Pa1_Ac1_pUb1_to_cytoplasm_Foxo1_Pa0_Ac1_pUb1_by_PP2A(PP2A, cytoplasm, cytoplasm_Foxo1_Pa1_Ac1_pUb1, kdephos)
   with kdephos = 5e-05
   GO:0016311
68. dephosphorylation of nucleus_Foxo1_phosphorylated_acetylated_polyubiquitinated by PP2A: nucleus_Foxo1_phosphorylated_acetylated_polyubiquitinated [nucleus] => nucleus_Foxo1_unphosphorylated_acetylated_polyubiquitinated [nucleus]
   modifier: PP2A [cytoplasm] (raises the rate)
   rate = Function_for_conversion_of_nucleus_Foxo1_Pa1_Ac1_pUb1_to_nucleus_Foxo1_Pa0_Ac1_pUb1_by_PP2A(PP2A, cytoplasm, kdephos, nucleus, nucleus_Foxo1_Pa1_Ac1_pUb1)
   with kdephos = 5e-05
   GO:0016311
69. dephosphorylation of dnabound_Foxo1_phosphorylated_acetylated_polyubiquitinated by PP2A: dnabound_Foxo1_phosphorylated_acetylated_polyubiquitinated [dnabound] => dnabound_Foxo1_unphosphorylated_acetylated_polyubiquitinated [dnabound]
   modifier: PP2A [cytoplasm] (raises the rate)
   rate = Function_for_conversion_of_dnabound_Foxo1_Pa1_Ac1_pUb1_to_dnabound_Foxo1_Pa0_Ac1_pUb1_by_PP2A(PP2A, cytoplasm, dnabound, dnabound_Foxo1_Pa1_Ac1_pUb1, kdephos)
   with kdephos = 5e-05
   GO:0016311
70. acetylation of nucleus_Foxo1_unphosphorylated_unacetylated_notpolyubiquitinated by CBPP300: nucleus_Foxo1_unphosphorylated_unacetylated_notpolyubiquitinated [nucleus] => nucleus_Foxo1_unphosphorylated_acetylated_notpolyubiquitinated [nucleus]
   modifier: CBPP300 [cytoplasm] (raises the rate)
   rate = Function_for_conversion_of_nucleus_Foxo1_Pa0_Ac0_pUb0_to_nucleus_Foxo1_Pa0_Ac1_pUb0_by_CBPP300(CBPP300, cytoplasm, kacet, nucleus, nucleus_Foxo1_Pa0_Ac0_pUb0)
   with kacet = 0.0001
71. acetylation of dnabound_Foxo1_unphosphorylated_unacetylated_notpolyubiquitinated by CBPP300: dnabound_Foxo1_unphosphorylated_unacetylated_notpolyubiquitinated [dnabound] => dnabound_Foxo1_unphosphorylated_acetylated_notpolyubiquitinated [dnabound]
   modifier: CBPP300 [cytoplasm] (raises the rate)
   rate = Function_for_conversion_of_dnabound_Foxo1_Pa0_Ac0_pUb0_to_dnabound_Foxo1_Pa0_Ac1_pUb0_by_CBPP300(CBPP300, cytoplasm, dnabound, dnabound_Foxo1_Pa0_Ac0_pUb0, kacet)
   with kacet = 0.0001
72. acetylation of nucleus_Foxo1_unphosphorylated_unacetylated_polyubiquitinated by CBPP300: nucleus_Foxo1_unphosphorylated_unacetylated_polyubiquitinated [nucleus] => nucleus_Foxo1_unphosphorylated_acetylated_polyubiquitinated [nucleus]
   modifier: CBPP300 [cytoplasm] (raises the rate)
   rate = Function_for_conversion_of_nucleus_Foxo1_Pa0_Ac0_pUb1_to_nucleus_Foxo1_Pa0_Ac1_pUb1_by_CBPP300(CBPP300, cytoplasm, kacet, nucleus, nucleus_Foxo1_Pa0_Ac0_pUb1)
   with kacet = 0.0001
73. acetylation of dnabound_Foxo1_unphosphorylated_unacetylated_polyubiquitinated by CBPP300: dnabound_Foxo1_unphosphorylated_unacetylated_polyubiquitinated [dnabound] => dnabound_Foxo1_unphosphorylated_acetylated_polyubiquitinated [dnabound]
   modifier: CBPP300 [cytoplasm] (raises the rate)
   rate = Function_for_conversion_of_dnabound_Foxo1_Pa0_Ac0_pUb1_to_dnabound_Foxo1_Pa0_Ac1_pUb1_by_CBPP300(CBPP300, cytoplasm, dnabound, dnabound_Foxo1_Pa0_Ac0_pUb1, kacet)
   with kacet = 0.0001
74. deacetylation of nucleus_Foxo1unphosphorylated_acetylated_notpolyubiquitinated by SIRT1: nucleus_Foxo1_unphosphorylated_acetylated_notpolyubiquitinated [nucleus] => nucleus_Foxo1_unphosphorylated_unacetylated_notpolyubiquitinated [nucleus]
   modifier: SIRT1 [cytoplasm] (raises the rate)
   rate = Function_for_conversion_of_nucleus_Foxo1_Pa0_Ac1_pUb0_to_nucleus_Foxo1_Pa0_Ac0_pUb0_by_SIRT1(SIRT1, cytoplasm, kdeac, nucleus, nucleus_Foxo1_Pa0_Ac1_pUb0)
   with kdeac = 0.0001
   NCIT:C41553
75. deacetylation of dnabound_Foxo1_unphosphorylated_acetylated_notpolyubiquitinated by SIRT1: dnabound_Foxo1_unphosphorylated_acetylated_notpolyubiquitinated [dnabound] => dnabound_Foxo1_unphosphorylated_unacetylated_notpolyubiquitinated [dnabound]
   modifier: SIRT1 [cytoplasm] (raises the rate)
   rate = Function_for_conversion_of_dnabound_Foxo1_Pa0_Ac1_pUb0_to_dnabound_Foxo1_Pa0_Ac0_pUb0_by_SIRT1(SIRT1, cytoplasm, dnabound, dnabound_Foxo1_Pa0_Ac1_pUb0, kdeac)
   with kdeac = 0.0001
   NCIT:C41553
76. deacetylation of nucleus_Foxo1_unphosphorylated_acetylated_polyubiquitinated by SIRT1: nucleus_Foxo1_unphosphorylated_acetylated_polyubiquitinated [nucleus] => nucleus_Foxo1_unphosphorylated_unacetylated_polyubiquitinated [nucleus]
   modifier: SIRT1 [cytoplasm] (raises the rate)
   rate = Function_for_conversion_of_nucleus_Foxo1_Pa0_Ac1_pUb1_to_nucleus_Foxo1_Pa0_Ac0_pUb1_by_SIRT1(SIRT1, cytoplasm, kdeac, nucleus, nucleus_Foxo1_Pa0_Ac1_pUb1)
   with kdeac = 0.0001
   NCIT:C41553
77. deacetylation of dnabound_Foxo1_unphosphorylated_acetylated_polyubiquitinated by SIRT1: dnabound_Foxo1_unphosphorylated_acetylated_polyubiquitinated [dnabound] => dnabound_Foxo1_unphosphorylated_unacetylated_polyubiquitinated [dnabound]
   modifier: SIRT1 [cytoplasm] (raises the rate)
   rate = Function_for_conversion_of_dnabound_Foxo1_Pa0_Ac1_pUb1_to_dnabound_Foxo1_Pa0_Ac0_pUb1_by_SIRT1(SIRT1, cytoplasm, dnabound, dnabound_Foxo1_Pa0_Ac1_pUb1, kdeac)
   with kdeac = 0.0001
   NCIT:C41553
78. acetylation of nucleus_Foxo1_phosphorylated_unacetylated_notpolyubiquitinated by CBPP300: nucleus_Foxo1_phosphorylated_unacetylated_notpolyubiquitinated [nucleus] => nucleus_Foxo1_phosphorylated_acetylated_notpolyubiquitinated [nucleus]
   modifier: CBPP300 [cytoplasm] (raises the rate)
   rate = Function_for_conversion_of_nucleus_Foxo1_Pa1_Ac0_pUb0_to_nucleus_Foxo1_Pa1_Ac1_pUb0_by_CBPP300(CBPP300, cytoplasm, kacet, nucleus, nucleus_Foxo1_Pa1_Ac0_pUb0)
   with kacet = 0.0001
79. acetylation of dnabound_Foxo1_phosphorylated_unacetylated_notpolyubiquitinated by CBPP300: dnabound_Foxo1_phosphorylated_unacetylated_notpolyubiquitinated [dnabound] => dnabound_Foxo1_phosphorylated_acetylated_notpolyubiquitinated [dnabound]
   modifier: CBPP300 [cytoplasm] (raises the rate)
   rate = Function_for_conversion_of_dnabound_Foxo1_Pa1_Ac0_pUb0_to_dnabound_Foxo1_Pa1_Ac1_pUb0_by_CBPP300(CBPP300, cytoplasm, dnabound, dnabound_Foxo1_Pa1_Ac0_pUb0, kacet)
   with kacet = 0.0001
80. acetylation of nucleus_Foxo1_phosphorylated_unacetylated_polyubiquitinated by CBPP300: nucleus_Foxo1_phosphorylated_unacetylated_polyubiquitinated [nucleus] => nucleus_Foxo1_phosphorylated_acetylated_polyubiquitinated [nucleus]
   modifier: CBPP300 [cytoplasm] (raises the rate)
   rate = Function_for_conversion_of_nucleus_Foxo1_Pa1_Ac0_pUb1_to_nucleus_Foxo1_Pa1_Ac1_pUb1_by_CBPP300(CBPP300, cytoplasm, kacet, nucleus, nucleus_Foxo1_Pa1_Ac0_pUb1)
   with kacet = 0.0001
81. acetylation of dnabound_Foxo1_phosphorylated_unacetylated_polyubiquitinated by CBPP300: dnabound_Foxo1_phosphorylated_unacetylated_polyubiquitinated [dnabound] => dnabound_Foxo1_phosphorylated_acetylated_polyubiquitinated [dnabound]
   modifier: CBPP300 [cytoplasm] (raises the rate)
   rate = Function_for_conversion_of_dnabound_Foxo1_Pa1_Ac0_pUb1_to_dnabound_Foxo1_Pa1_Ac1_pUb1_by_CBPP300(CBPP300, cytoplasm, dnabound, dnabound_Foxo1_Pa1_Ac0_pUb1, kacet)
   with kacet = 0.0001
82. deacetylation of nucleus_Foxo1_phosphorylated_acetylated_notpolyubiquitinated by SIRT1: nucleus_Foxo1_phosphorylated_acetylated_notpolyubiquitinated [nucleus] => nucleus_Foxo1_phosphorylated_unacetylated_notpolyubiquitinated [nucleus]
   modifier: SIRT1 [cytoplasm] (raises the rate)
   rate = Function_for_conversion_of_nucleus_Foxo1_Pa1_Ac1_pUb0_to_nucleus_Foxo1_Pa1_Ac0_pUb0_by_SIRT1(SIRT1, cytoplasm, kdeac, nucleus, nucleus_Foxo1_Pa1_Ac1_pUb0)
   with kdeac = 0.0001
   NCIT:C41553
83. deacetylation of dnabound_Foxo1_phosphorylated_acetylated_notpolyubiquitinated by SIRT1: dnabound_Foxo1_phosphorylated_acetylated_notpolyubiquitinated [dnabound] => dnabound_Foxo1_phosphorylated_unacetylated_notpolyubiquitinated [dnabound]
   modifier: SIRT1 [cytoplasm] (raises the rate)
   rate = Function_for_conversion_of_dnabound_Foxo1_Pa1_Ac1_pUb0_to_dnabound_Foxo1_Pa1_Ac0_pUb0_by_SIRT1(SIRT1, cytoplasm, dnabound, dnabound_Foxo1_Pa1_Ac1_pUb0, kdeac)
   with kdeac = 0.0001
   NCIT:C41553
84. deacetylation of nucleus_Foxo1_phosphorylated_acetylated_polyubiquitinated by SIRT1: nucleus_Foxo1_phosphorylated_acetylated_polyubiquitinated [nucleus] => nucleus_Foxo1_phosphorylated_unacetylated_polyubiquitinated [nucleus]
   modifier: SIRT1 [cytoplasm] (raises the rate)
   rate = Function_for_conversion_of_nucleus_Foxo1_Pa1_Ac1_pUb1_to_nucleus_Foxo1_Pa1_Ac0_pUb1_by_SIRT1(SIRT1, cytoplasm, kdeac, nucleus, nucleus_Foxo1_Pa1_Ac1_pUb1)
   with kdeac = 0.0001
   NCIT:C41553
85. deacetylation of dnabound_Foxo1_phosphorylated_acetylated_polyubiquitinated by SIRT1: dnabound_Foxo1_phosphorylated_acetylated_polyubiquitinated [dnabound] => dnabound_Foxo1_phosphorylated_unacetylated_polyubiquitinated [dnabound]
   modifier: SIRT1 [cytoplasm] (raises the rate)
   rate = Function_for_conversion_of_dnabound_Foxo1_Pa1_Ac1_pUb1_to_dnabound_Foxo1_Pa1_Ac0_pUb1_by_SIRT1(SIRT1, cytoplasm, dnabound, dnabound_Foxo1_Pa1_Ac1_pUb1, kdeac)
   with kdeac = 0.0001
   NCIT:C41553
86. polyubiquitination of cytoplasm_Foxo1_unphosphorylated_unacetylated_notpolyubiquitinated by SCF: cytoplasm_Foxo1_unphosphorylated_unacetylated_notpolyubiquitinated [cytoplasm] => cytoplasm_Foxo1_unphosphorylated_unacetylated_polyubiquitinated [cytoplasm]
   modifier: SCF [cytoplasm] (raises the rate)
   rate = cytoplasm * Function_for_conversion_of_cytoplasm_Foxo1_Pa0_Ac0_pUb0_to_cytoplasm_Foxo1_Pa0_Ac0_pUb1_by_SCF(SCF, cytoplasm, cytoplasm_Foxo1_Pa0_Ac0_pUb0, kub)
   with kub = 1e-06
   GO:0000209
87. polyubiquitination of nucleus_Foxo1_unphosphorylated_unacetylated_notpolyubiquitinated by SCF: nucleus_Foxo1_unphosphorylated_unacetylated_notpolyubiquitinated [nucleus] => nucleus_Foxo1_unphosphorylated_unacetylated_polyubiquitinated [nucleus]
   modifier: SCF [cytoplasm] (raises the rate)
   rate = Function_for_conversion_of_nucleus_Foxo1_Pa0_Ac0_pUb0_to_nucleus_Foxo1_Pa0_Ac0_pUb1_by_SCF(SCF, cytoplasm, kub, nucleus, nucleus_Foxo1_Pa0_Ac0_pUb0)
   with kub = 1e-06
   GO:0000209
88. polyubiquitination of dnabound_Foxo1_unphosphorylated_unacetylated_notpolyubiquitinated by SCF: dnabound_Foxo1_unphosphorylated_unacetylated_notpolyubiquitinated [dnabound] => dnabound_Foxo1_unphosphorylated_unacetylated_polyubiquitinated [dnabound]
   modifier: SCF [cytoplasm] (raises the rate)
   rate = Function_for_conversion_of_dnabound_Foxo1_Pa0_Ac0_pUb0_to_dnabound_Foxo1_Pa0_Ac0_pUb1_by_SCF(SCF, cytoplasm, dnabound, dnabound_Foxo1_Pa0_Ac0_pUb0, kub)
   with kub = 1e-06
   GO:0000209
89. polyubiquitination of cytoplasm_Foxo1_unphosphorylated_acetylated_notpolyubiquitinated by SCF: cytoplasm_Foxo1_unphosphorylated_acetylated_notpolyubiquitinated [cytoplasm] => cytoplasm_Foxo1_unphosphorylated_acetylated_polyubiquitinated [cytoplasm]
   modifier: SCF [cytoplasm] (raises the rate)
   rate = cytoplasm * Function_for_conversion_of_cytoplasm_Foxo1_Pa0_Ac1_pUb0_to_cytoplasm_Foxo1_Pa0_Ac1_pUb1_by_SCF(SCF, cytoplasm, cytoplasm_Foxo1_Pa0_Ac1_pUb0, kub)
   with kub = 3.33333e-08
   GO:0000209
90. polyubiquitination of nucleus_Foxo1_unphosphorylated_acetylated_notpolyubiquitinated by SCF: nucleus_Foxo1_unphosphorylated_acetylated_notpolyubiquitinated [nucleus] => nucleus_Foxo1_unphosphorylated_acetylated_polyubiquitinated [nucleus]
   modifier: SCF [cytoplasm] (raises the rate)
   rate = Function_for_conversion_of_nucleus_Foxo1_Pa0_Ac1_pUb0_to_nucleus_Foxo1_Pa0_Ac1_pUb1_by_SCF(SCF, cytoplasm, kub, nucleus, nucleus_Foxo1_Pa0_Ac1_pUb0)
   with kub = 3.33333e-08
   GO:0000209
91. polyubiquitination of dnabound_Foxo1_unphosphorylated_acetylated_notpolyubiquitinated by SCF: dnabound_Foxo1_unphosphorylated_acetylated_notpolyubiquitinated [dnabound] => dnabound_Foxo1_unphosphorylated_acetylated_polyubiquitinated [dnabound]
   modifier: SCF [cytoplasm] (raises the rate)
   rate = Function_for_conversion_of_dnabound_Foxo1_Pa0_Ac1_pUb0_to_dnabound_Foxo1_Pa0_Ac1_pUb1_by_SCF(SCF, cytoplasm, dnabound, dnabound_Foxo1_Pa0_Ac1_pUb0, kub)
   with kub = 3.33333e-08
   GO:0000209
92. polyubiquitination of cytoplasm_Foxo1_phosphorylated_unacetylated_notpolyubiquitinated by SCF: cytoplasm_Foxo1_phosphorylated_unacetylated_notpolyubiquitinated [cytoplasm] => cytoplasm_Foxo1_phosphorylated_unacetylated_polyubiquitinated [cytoplasm]
   modifier: SCF [cytoplasm] (raises the rate)
   rate = cytoplasm * Function_for_conversion_of_cytoplasm_Foxo1_Pa1_Ac0_pUb0_to_cytoplasm_Foxo1_Pa1_Ac0_pUb1_by_SCF(SCF, cytoplasm, cytoplasm_Foxo1_Pa1_Ac0_pUb0, kub)
   with kub = 3e-06
   GO:0000209
93. polyubiquitination of nucleus_Foxo1_phosphorylated_unacetylated_notpolyubiquitinated by SCF: nucleus_Foxo1_phosphorylated_unacetylated_notpolyubiquitinated [nucleus] => nucleus_Foxo1_phosphorylated_unacetylated_polyubiquitinated [nucleus]
   modifier: SCF [cytoplasm] (raises the rate)
   rate = Function_for_conversion_of_nucleus_Foxo1_Pa1_Ac0_pUb0_to_nucleus_Foxo1_Pa1_Ac0_pUb1_by_SCF(SCF, cytoplasm, kub, nucleus, nucleus_Foxo1_Pa1_Ac0_pUb0)
   with kub = 3e-06
   GO:0000209
94. polyubiquitination of dnabound_Foxo1_phosphorylated_unacetylated_notpolyubiquitinated by SCF: dnabound_Foxo1_phosphorylated_unacetylated_notpolyubiquitinated [dnabound] => dnabound_Foxo1_phosphorylated_unacetylated_polyubiquitinated [dnabound]
   modifier: SCF [cytoplasm] (raises the rate)
   rate = Function_for_conversion_of_dnabound_Foxo1_Pa1_Ac0_pUb0_to_dnabound_Foxo1_Pa1_Ac0_pUb1_by_SCF(SCF, cytoplasm, dnabound, dnabound_Foxo1_Pa1_Ac0_pUb0, kub)
   with kub = 3e-06
   GO:0000209
95. polyubiquitination of cytoplasm_Foxo1_phosphorylated_acetylated_notpolyubiquitinated by SCF: cytoplasm_Foxo1_phosphorylated_acetylated_notpolyubiquitinated [cytoplasm] => cytoplasm_Foxo1_phosphorylated_acetylated_polyubiquitinated [cytoplasm]
   modifier: SCF [cytoplasm] (raises the rate)
   rate = cytoplasm * Function_for_conversion_of_cytoplasm_Foxo1_Pa1_Ac1_pUb0_to_cytoplasm_Foxo1_Pa1_Ac1_pUb1_by_SCF(SCF, cytoplasm, cytoplasm_Foxo1_Pa1_Ac1_pUb0, kub)
   with kub = 1e-07
   GO:0000209
96. polyubiquitination of nucleus_Foxo1phosphorylated_acetylated_notpolyubiquitinated by SCF: nucleus_Foxo1_phosphorylated_acetylated_notpolyubiquitinated [nucleus] => nucleus_Foxo1_phosphorylated_acetylated_polyubiquitinated [nucleus]
   modifier: SCF [cytoplasm] (raises the rate)
   rate = Function_for_conversion_of_nucleus_Foxo1_Pa1_Ac1_pUb0_to_nucleus_Foxo1_Pa1_Ac1_pUb1_by_SCF(SCF, cytoplasm, kub, nucleus, nucleus_Foxo1_Pa1_Ac1_pUb0)
   with kub = 1e-07
   GO:0000209
97. polyubiquitination of dnabound_Foxo1_phosphorylated_acetylated_notpolyubiquitinated by SCF: dnabound_Foxo1_phosphorylated_acetylated_notpolyubiquitinated [dnabound] => dnabound_Foxo1_phosphorylated_acetylated_polyubiquitinated [dnabound]
   modifier: SCF [cytoplasm] (raises the rate)
   rate = Function_for_conversion_of_dnabound_Foxo1_Pa1_Ac1_pUb0_to_dnabound_Foxo1_Pa1_Ac1_pUb1_by_SCF(SCF, cytoplasm, dnabound, dnabound_Foxo1_Pa1_Ac1_pUb0, kub)
   with kub = 1e-07
   GO:0000209
98. degradation of cytoplasm_Foxo1_Pa0_Ac0_pUb1: cytoplasm_Foxo1_unphosphorylated_unacetylated_polyubiquitinated [cytoplasm] => degr_Foxo1 [cytoplasm]
   modifier: Proteasome [cytoplasm] (raises the rate)
   rate = cytoplasm * Function_for_degradation_of_cytoplasm_Foxo1_Pa0_Ac0_pUb1(Proteasome, cytoplasm, cytoplasm_Foxo1_Pa0_Ac0_pUb1, kdeg)
   with kdeg = 0.0001
99. degradation of cytoplasm_Foxo1_Pa0_Ac1_pUb1: cytoplasm_Foxo1_unphosphorylated_acetylated_polyubiquitinated [cytoplasm] => degr_Foxo1 [cytoplasm]
   modifier: Proteasome [cytoplasm] (raises the rate)
   rate = cytoplasm * Function_for_degradation_of_cytoplasm_Foxo1_Pa0_Ac1_pUb1(Proteasome, cytoplasm, cytoplasm_Foxo1_Pa0_Ac1_pUb1, kdeg)
   with kdeg = 0.0001
100. degradation of cytoplasm_Foxo1_Pa1_Ac0_pUb1: cytoplasm_Foxo1_phosphorylated_unacetylated_polyubiquitinated [cytoplasm] => degr_Foxo1 [cytoplasm]
   modifier: Proteasome [cytoplasm] (raises the rate)
   rate = cytoplasm * Function_for_degradation_of_cytoplasm_Foxo1_Pa1_Ac0_pUb1(Proteasome, cytoplasm, cytoplasm_Foxo1_Pa1_Ac0_pUb1, kdeg)
   with kdeg = 0.0001
101. degradation of cytoplasm_Foxo1_Pa1_Ac1_pUb1: cytoplasm_Foxo1_phosphorylated_acetylated_polyubiquitinated [cytoplasm] => degr_Foxo1 [cytoplasm]
   modifier: Proteasome [cytoplasm] (raises the rate)
   rate = cytoplasm * Function_for_degradation_of_cytoplasm_Foxo1_Pa1_Ac1_pUb1(Proteasome, cytoplasm, cytoplasm_Foxo1_Pa1_Ac1_pUb1, kdeg)
   with kdeg = 0.0001
102. transcription of inr by dnabound_Foxo1_unphosphorylated_unacetylated_notpolyubiquitinated: null [cytoplasm] => nucleus_RNA_Inr [nucleus]
   modifier: dnabound_Foxo1_unphosphorylated_unacetylated_notpolyubiquitinated [dnabound] (raises the rate)
   rate = Function_for_transcription_of_inr_by_dnabound_Foxo1_Pa0_Ac0_pUb0(dnabound, dnabound_Foxo1_Pa0_Ac0_pUb0, ktranscr)
   with ktranscr = 0.3
103. transcription of sod2 by dnabound_Foxo1_unphosphorylated_unacetylated_notpolyubiquitinated: null [cytoplasm] => nucleus_RNA_Sod2 [nucleus]
   modifier: dnabound_Foxo1_unphosphorylated_unacetylated_notpolyubiquitinated [dnabound] (raises the rate)
   rate = Function_for_transcription_of_sod2_by_dnabound_Foxo1_Pa0_Ac0_pUb0(dnabound, dnabound_Foxo1_Pa0_Ac0_pUb0, ktranscr)
   with ktranscr = 0.3
104. transcription of inr by dnabound_Foxo1_unphosphorylated_unacetylated_polyubiquitinated: null [cytoplasm] => nucleus_RNA_Inr [nucleus]
   modifier: dnabound_Foxo1_unphosphorylated_unacetylated_polyubiquitinated [dnabound] (raises the rate)
   rate = Function_for_transcription_of_inr_by_dnabound_Foxo1_Pa0_Ac0_pUb1(dnabound, dnabound_Foxo1_Pa0_Ac0_pUb1, ktranscr)
   with ktranscr = 0.3
105. transcription of sod2 by dnabound_Foxo1_unphosphorylated_unacetylated_polyubiquitinated: null [cytoplasm] => nucleus_RNA_Sod2 [nucleus]
   modifier: dnabound_Foxo1_unphosphorylated_unacetylated_polyubiquitinated [dnabound] (raises the rate)
   rate = Function_for_transcription_of_sod2_by_dnabound_Foxo1_Pa0_Ac0_pUb1(dnabound, dnabound_Foxo1_Pa0_Ac0_pUb1, ktranscr)
   with ktranscr = 0.3
106. transcription of inr by dnabound_Foxo1_unphosphorylated_acetylated_notpolyubiquitinated: null [cytoplasm] => nucleus_RNA_Inr [nucleus]
   modifier: dnabound_Foxo1_unphosphorylated_acetylated_notpolyubiquitinated [dnabound] (raises the rate)
   rate = Function_for_transcription_of_inr_by_dnabound_Foxo1_Pa0_Ac1_pUb0(dnabound, dnabound_Foxo1_Pa0_Ac1_pUb0, ktranscr)
   with ktranscr = 0.3
107. transcription of sod2 by dnabound_Foxo1_unphosphorylated_acetylated_notpolyubiquitinated: null [cytoplasm] => nucleus_RNA_Sod2 [nucleus]
   modifier: dnabound_Foxo1_unphosphorylated_acetylated_notpolyubiquitinated [dnabound] (raises the rate)
   rate = Function_for_transcription_of_sod2_by_dnabound_Foxo1_Pa0_Ac1_pUb0(dnabound, dnabound_Foxo1_Pa0_Ac1_pUb0, ktranscr)
   with ktranscr = 0.3
108. transcription of inr by dnabound_Foxo1_unphosphorylated_acetylated_polyubiquitinated: null [cytoplasm] => nucleus_RNA_Inr [nucleus]
   modifier: dnabound_Foxo1_unphosphorylated_acetylated_polyubiquitinated [dnabound] (raises the rate)
   rate = Function_for_transcription_of_inr_by_dnabound_Foxo1_Pa0_Ac1_pUb1(dnabound, dnabound_Foxo1_Pa0_Ac1_pUb1, ktranscr)
   with ktranscr = 0.3
109. transcription of sod2 by dnabound_Foxo1_unphosphorylated_acetylated_polyubiquitinated: null [cytoplasm] => nucleus_RNA_Sod2 [nucleus]
   modifier: dnabound_Foxo1_unphosphorylated_acetylated_polyubiquitinated [dnabound] (raises the rate)
   rate = Function_for_transcription_of_sod2_by_dnabound_Foxo1_Pa0_Ac1_pUb1(dnabound, dnabound_Foxo1_Pa0_Ac1_pUb1, ktranscr)
   with ktranscr = 0.3
110. transcription of inr by dnabound_Foxo1_phosphorylated_unacetylated_notpolyubiquitinated: null [cytoplasm] => nucleus_RNA_Inr [nucleus]
   modifier: dnabound_Foxo1_phosphorylated_unacetylated_notpolyubiquitinated [dnabound] (raises the rate)
   rate = Function_for_transcription_of_inr_by_dnabound_Foxo1_Pa1_Ac0_pUb0(dnabound, dnabound_Foxo1_Pa1_Ac0_pUb0, ktranscr)
   with ktranscr = 0.3
111. transcription of sod2 by dnabound_Foxo1_phosphorylated_unacetylated_notpolyubiquitinated: null [cytoplasm] => nucleus_RNA_Sod2 [nucleus]
   modifier: dnabound_Foxo1_phosphorylated_unacetylated_notpolyubiquitinated [dnabound] (raises the rate)
   rate = Function_for_transcription_of_sod2_by_dnabound_Foxo1_Pa1_Ac0_pUb0(dnabound, dnabound_Foxo1_Pa1_Ac0_pUb0, ktranscr)
   with ktranscr = 0.3
112. transcription of inr by dnabound_Foxo1_phosphorylated_unacetylated_polyubiquitinated: null [cytoplasm] => nucleus_RNA_Inr [nucleus]
   modifier: dnabound_Foxo1_phosphorylated_unacetylated_polyubiquitinated [dnabound] (raises the rate)
   rate = Function_for_transcription_of_inr_by_dnabound_Foxo1_Pa1_Ac0_pUb1(dnabound, dnabound_Foxo1_Pa1_Ac0_pUb1, ktranscr)
   with ktranscr = 0.3
113. transcription of sod2 by dnabound_Foxo1_phosphorylated_unacetylated_polyubiquitinated: null [cytoplasm] => nucleus_RNA_Sod2 [nucleus]
   modifier: dnabound_Foxo1_phosphorylated_unacetylated_polyubiquitinated [dnabound] (raises the rate)
   rate = Function_for_transcription_of_sod2_by_dnabound_Foxo1_Pa1_Ac0_pUb1(dnabound, dnabound_Foxo1_Pa1_Ac0_pUb1, ktranscr)
   with ktranscr = 0.3
114. transcription of inr by dnabound_Foxo1_phosphorylated_acetylated_notpolyubiquitinated: null [cytoplasm] => nucleus_RNA_Inr [nucleus]
   modifier: dnabound_Foxo1_phosphorylated_acetylated_notpolyubiquitinated [dnabound] (raises the rate)
   rate = Function_for_transcription_of_inr_by_dnabound_Foxo1_Pa1_Ac1_pUb0(dnabound, dnabound_Foxo1_Pa1_Ac1_pUb0, ktranscr)
   with ktranscr = 0.3
115. transcription of sod2 by dnabound_Foxo1_phosphorylated_acetylated_notpolyubiquitinated: null [cytoplasm] => nucleus_RNA_Sod2 [nucleus]
   modifier: dnabound_Foxo1_phosphorylated_acetylated_notpolyubiquitinated [dnabound] (raises the rate)
   rate = Function_for_transcription_of_sod2_by_dnabound_Foxo1_Pa1_Ac1_pUb0(dnabound, dnabound_Foxo1_Pa1_Ac1_pUb0, ktranscr)
   with ktranscr = 0.3
116. transcription of inr by dnabound_Foxo1_phosphorylated_acetylated_polyubiquitinated: null [cytoplasm] => nucleus_RNA_Inr [nucleus]
   modifier: dnabound_Foxo1_phosphorylated_acetylated_polyubiquitinated [dnabound] (raises the rate)
   rate = Function_for_transcription_of_inr_by_dnabound_Foxo1_Pa1_Ac1_pUb1(dnabound, dnabound_Foxo1_Pa1_Ac1_pUb1, ktranscr)
   with ktranscr = 0.3
117. transcription of sod2 by dnabound_Foxo1_phosphorylated_acetylated_polyubiquitinated: null [cytoplasm] => nucleus_RNA_Sod2 [nucleus]
   modifier: dnabound_Foxo1_phosphorylated_acetylated_polyubiquitinated [dnabound] (raises the rate)
   rate = Function_for_transcription_of_sod2_by_dnabound_Foxo1_Pa1_Ac1_pUb1(dnabound, dnabound_Foxo1_Pa1_Ac1_pUb1, ktranscr)
   with ktranscr = 0.3
118. basal transcription of inr: null [cytoplasm] => nucleus_RNA_Inr [nucleus]
   rate = Constant_flux__irreversible(v)
   with v = 3
119. export of inr RNA: nucleus_RNA_Inr [nucleus] => cytoplasm_RNA_Inr [cytoplasm]
   rate = Function_for_export_of_inr_RNA(kexp, nucleus, nucleus_RNA_Inr)
   with kexp = 0.22
   GO:0006405
120. cyto degr of inr RNA: cytoplasm_RNA_Inr [cytoplasm] => null [cytoplasm]
   rate = cytoplasm * Function_for_cyto_degr_of_inr_RNA(cytoplasm, cytoplasm_RNA_Inr, kmdeg)
   with kmdeg = 5.622
121. translation of inr: null [cytoplasm] => cytoplasm_Inr [cytoplasm]
   modifier: cytoplasm_RNA_Inr [cytoplasm] (raises the rate)
   rate = cytoplasm * Function_for_translation_of_inr(cytoplasm, cytoplasm_RNA_Inr, ktransl)
   with ktransl = 1.23
   GO:0006412
122. degradation of Inr protein: cytoplasm_Inr [cytoplasm] => null [cytoplasm]
   rate = cytoplasm * Function_for_degradation_of_Inr_protein(cytoplasm, cytoplasm_Inr, kpdeg)
   with kpdeg = 0.0019
123. basal transcription of sod2: null [cytoplasm] => nucleus_RNA_Sod2 [nucleus]
   rate = Constant_flux__irreversible(v)
   with v = 3
124. export of sod2 RNA: nucleus_RNA_Sod2 [nucleus] => cytoplasm_RNA_Sod2 [cytoplasm]
   rate = Function_for_export_of_sod2_RNA(kexp, nucleus, nucleus_RNA_Sod2)
   with kexp = 0.22
   GO:0006405
125. cyto degr of sod2 RNA: cytoplasm_RNA_Sod2 [cytoplasm] => null [cytoplasm]
   rate = cytoplasm * Function_for_cyto_degr_of_sod2_RNA(cytoplasm, cytoplasm_RNA_Sod2, kmdeg)
   with kmdeg = 5.622
126. translation of sod2: null [cytoplasm] => cytoplasm_Sod2 [cytoplasm]
   modifier: cytoplasm_RNA_Sod2 [cytoplasm] (raises the rate)
   rate = cytoplasm * Function_for_translation_of_sod2(cytoplasm, cytoplasm_RNA_Sod2, ktransl)
   with ktransl = 1.23
   GO:0006412